Drug: Cytarabine (JP19/USP/INN)
KEGG drug D00168
Also called: ARA-C; Depocyt (TN)

Properties
* Formula: C9H13N3O5
* Exact mass: 243.0855
* Mol weight: 243.22

Efficacy
* Antineoplastic, Antimetabolite, DNA polymerase inhibitor

Diseases
* Lymphomatous meningitis
* Acute myeloid leukemia
* Chronic myelocytic leukemia

Targets
* DNA polymerase

Class
* Antineoplastic
* DG02018  Antimetabolite
* DG01958  Nucleic acid derivative, antineoplastic
* DG01439  Arabinofuranosyl type antineoplastic

Classification
* Anatomical Therapeutic Chemical (ATC) classification > L ANTINEOPLASTIC AND IMMUNOMODULATING AGENTS > L01 ANTINEOPLASTIC AGENTS > L01B ANTIMETABOLITES > L01BC Pyrimidine analogues > L01BC01 Cytarabine
* USP drug classification > Antineoplastics > Antimetabolites > Cytarabine
* Therapeutic category of drugs in Japan > 4  Agents affecting cellular function > 42  Antineoplastics > 422  Antimetabolites > 4224  Cytosines
* Drug groups > Antineoplastic > DG02018  Antimetabolite > DG01958  Nucleic acid derivative, antineoplastic > DG01439  Arabinofuranosyl type antineoplastic > DG00686  Cytarabine
* Drug classes > Antineoplastic > DG02018  Antimetabolite
* Drugs listed in the Japanese Pharmacopoeia > Chemicals
* New drug approvals in Europe [br08329.html] > European public assessment reports (EPAR) authorised medicine
* Prodrugs [br08324.html]

Comment
* Active metabolite: Cytarabine-5;-triphosphate (ara-CTP)
* Same as: C02961
* Therapeutic category: 4224
* ATC code: L01BC01
* Chemical structure group: DG00686
* Product (DG00686): D00168<JP/US> D03046<JP>
* Product (mixture): D11390<JP/US>

Cross-references
* CAS: 147-94-4
* PubChem: 7847236
* ChEBI: 28680
* PDB-CCD: AR3[PDBj]
* LigandBox: D00168
* J-GLOBAL: J2.958K
